Organism: Homo sapiens
Source: UniProt tissue, tissue

Members (4):
1. ABCB5, ANKHD1, DLX4, SLC22A16

Category: Leukemia cells